Vitamin B6 metabolism in Zea mays
Subsystem of Published model iRS1563, a genome-scale metabolic model of Zea mays. It holds 7 reactions and 8 genes.
The model file names no subsystems; reactions are grouped by the subsystem or pathway that their identifiers have in BiGG, VMH, KEGG or MetaCyc, so a group may be only a fragment of its pathway.

1. ATP:pyridoxal 5'-phosphotransferase (R00174_c)
   ATP + Pyridoxal => ADP + Pyridoxal phosphate + 2 H+  (cytoplasm)

2. Pyridoxamine-5'-phosphate:oxygen oxidoreductase (deaminating) (R00277_c)
   H2O + Oxygen + Pyridoxamine phosphate <=> NH3 + Pyridoxal phosphate + H2O2  (cytoplasm)
   Genes: LOC100283590 or LOC100191192

3. Pyridoxine 5-phosphate:oxygen oxidoreductase (R00278_c)
   Oxygen + Pyridoxine phosphate <=> Pyridoxal phosphate + H2O2  (cytoplasm)
   Genes: LOC100273486

4. ATP:pyridoxine 5'-phosphotransferase (R01909_c)
   ATP + Pyridoxine => ADP + 2 H+ + Pyridoxine phosphate  (cytoplasm)
   Genes: ((LOC606722 and LOC103625743) and (GRMZM2G171383 and GRMZM2G171383 and GRMZM2G171383 and GRMZM2G171383)) or LOC606722

5. ATP:pyridoxal 5'-phosphotransferase (R02493_c)
   ATP + Pyridoxamine => ADP + 2 H+ + Pyridoxamine phosphate  (cytoplasm)
   Genes: LOC103634830

6. O-Phospho-4-hydroxy-L-threonine:2-oxoglutarate aminotransferase (R05085_c)
   2-Oxoglutarate + O-Phospho-4-hydroxy-L-threonine <=> L-Glutamate + 2-Oxo-3-hydroxy-4-phosphobutanoate  (cytoplasm)
   Genes: LOC100194033

7. O-Phospho-4-hydroxy-L-threonine phospho-lyase (adding water) (R05086_c)
   H2O + O-Phospho-4-hydroxy-L-threonine => Orthophosphate + 4-Hydroxy-L-threonine  (cytoplasm)